CFEM-containing surface protein
KEGG ortholog K22494
